# Vittatine <=> Haemanthamine
KEGG reaction R11761

Equation
Vittatine <=> Haemanthamine

Compounds
* Haemanthamine (C08527, C17H19NO4)
* Vittatine (C12193, C16H17NO3)

Pathways
* Isoquinoline alkaloid biosynthesis (map00950)

Comment
* multi-step reaction
